Pathway: UMP biosynthesis via salvage pathway
Organism: Clostridium perfringens (strain 13 / Type A)

Class: Pyrimidine metabolism

Sub-pathway: UMP from uracil
Step 1 of 1: Uracil phosphoribosyltransferase, gene upp (CPE2197), UniProt Q8XIC4, EC 2.4.2.9
  UMP + diphosphate = 5-phospho-alpha-D-ribose 1-diphosphate + uracil [RHEA:13017]
  Cofactors: Mg(2+)
  Regulation: Allosterically activated by GTP.
  Evidence for the pathway: by sequence model

Sub-pathway: UMP from uridine
Step 1 of 1: Uridine kinase, gene udk (CPE1770), UniProt Q8XJI6, EC 2.7.1.48
  uridine + ATP = UMP + ADP + H(+) [RHEA:16825]
  cytidine + ATP = CMP + ADP + H(+) [RHEA:24674]
  Location: Cytoplasm
  Evidence for the pathway: by sequence model
